Possible Homo sapiens genes, matched automatically to the figure's text: HPGDS, MT-CO1, MT-CO2, PGF
Possible Mus musculus genes, matched automatically to the figure's text: mt-Co1, mt-Co2, H2, Pgf

Caption: Pathway synthesis of prostaglandins (PGs), their receptors, and downstream secondary messengers. Phospholipase A2 cleaves fatty acids, releasing arachidonic acid. PTGS1 (COX-1) and PTGS2 (COX-2) then subsequently convert arachidonic acid to PGH2. Lipocalin type PGDS (L-PGDS) and hematopoietic PGDS (H-PGDS) are responsible for conversion of PGH2 to PGD2, PGES for PGE2, PGFS for PGF2α, PGIS to PGI2, and TXAS (thromboxane A synthase) to TXA2. PGD2, PGE2, PGF2α, PGI2, and TXA2 exert their biological function through binding to PGD2 receptor 1 and 2 (DP1 and DP2), PGE2 receptors (EP1-4), PGF receptor (FP), PGI2 receptor (IP), and TXA2 receptor (TR), respectively.
Paper: Prostaglandin-Endoperoxide Synthase 2 (PTGS2) in the Oviduct: Roles in Fertilization and Early Embryo Development. Prashanth Anamthathmakula, et al. Endocrinology. 2021 Apr;162(4):bqab025. PMC7901659, F1
Pathway figure: Prostaglandin-Endoperoxide Synthase 2 (PTGS2) in the Oviduct: Roles in Fertilization and Early Embryo Development
